EC 1.1.1.86: ketol-acid reductoisomerase (NADP+) (BRENDA) (part 6 of 7)
Reaction: (2R)-2,3-dihydroxy-3-methylbutanoate + NADP+ = (2S)-2-hydroxy-2-methyl-3-oxobutanoate + NADPH + H+

Molecular weight:
- 110000 Da (dimeric wild-type enzyme, gel filtration); Spinacia oleracea [Wessel 1998]
- 115000 Da (gel filtration); Hordeum vulgare [Durner 1993]
- 115000 Da (recombinant enzyme expressed in E. coli, gel filtration); Spinacia oleracea [Dumas 1992]
- 120000 Da (2 * 120000, Arabidopsis thaliana acetohydroxy acid synthase genetically fused in frame with the nucleotide sequence coding for the Spinacia oleracea acetohydroxy acid isomeroreductase and expressed in Escherichia coli, SDS-PAGE); Spinacia oleracea [Dumas 1997]
- 205000 Da (SDS-PAGE, isoenzyme 3); Spinacia oleracea [Dumas 1989]
- 205000 Da (non-denaturing SDS-PAGE); Spinacia oleracea [Dumas 1992]
- 220000 Da (SDS-PAGE, isoenzyme 2); Spinacia oleracea [Dumas 1989]
- 220000 Da (sedimentation equilibrium centrifugation); Salmonella enterica subsp. enterica serovar Typhimurium [Arfin 1969, Hofler 1975]
- 228000 Da (sedimentation equilibrium analysis); Escherichia coli [Wong 2012]
- 230000 Da (gel filtration); Escherichia coli [Wong 2012]
- 235000 Da (SDS-PAGE, isoenzyme 1); Spinacia oleracea [Dumas 1989]
- 240000 Da (Arabidopsis thaliana acetohydroxy acid synthase genetically fused in frame with the nucleotide sequence coding for the Spinacia oleracea acetohydroxy acid isomeroreductase and expressed in E. coli, gel filtration); Spinacia oleracea [Dumas 1997]
- 266000 Da (native molecular mass); Pseudomonas aeruginosa [Eom 2002]
- 36100 Da (SDS-PAGE); Corynebacterium glutamicum [Lee 2019]
- 39000 Da; Meiothermus ruber [Reisse 2015]
- 40000 Da (1 * 40000, SDS-PAGE); Meiothermus ruber [Reisse 2015]
- 440000 Da; Saccharolobus solfataricus [Chen 2019]
- 52428 Da (4 * 52428, calculated); Escherichia coli [Wong 2012]
- 55000 Da (x * 55000, SDS-PAGE); Escherichia coli [Aulabaugh 1990]
- 56850 Da (2 * 56850, calculation from acid sequence); Spinacia oleracea [Dumas 1992]
- 57000 Da (2 * 57000, SDS-PAGE); Spinacia oleracea [Dumas 1992]
- 57000 Da (4 * 57000, equilibrium sedimentation after treatment with 0.1 M 2-mercaptoethanol and 6 M guanidine hydrochloride); Salmonella enterica subsp. enterica serovar Typhimurium [Hofler 1975]
- 59000 Da (2 * 59000, SDS-PAGE); Hordeum vulgare [Durner 1993]
- 59000 Da (4 * 59000, SDS-PAGE); Spinacia oleracea [Dumas 1989]
- 60000 Da (monomeric mutant enzyme DELTA423-431/F431S, gel filtration); Spinacia oleracea [Wessel 1998]
- 70000 Da (gel filtration); Sulfolobus acidocaldarius [Chen 2018]
- 72000 Da (multi-angle light scattering); Mycobacterium tuberculosis [Lv 2016]

pH optimum:
- 6.5-9 (constant activity with 2-acetolactate as substrate); Vigna radiata var. radiata [Satyanarayana 1965]
- 7; Meiothermus ruber [Reisse 2015]
- 7-9; Escherichia coli [Tadrowski 2016]
- 7.5; Corynebacterium glutamicum [Leyval 2003]
- 7.5 (2-acetolactate as substrate); Salmonella enterica subsp. enterica serovar Typhimurium, Neurospora crassa, Hordeum vulgare [Arfin 1969, Kiritani 1966, Durner 1993]
- 7.5 (alpha-aceto-alpha-hydroxybutyrate); Neurospora crassa [Kiritani 1966]
- 7.5-8 (reaction with 2-acetolactate, isoenzyme 1); Spinacia oleracea [Dumas 1989]
- 8; Oryza sativa, Corynebacterium glutamicum [Tadrowski 2016, Lee 2019]
- 8 (assay at); Oryza sativa [Lee 2005, Wang 2007, Liu 2009, Leung 2009]
- 8-8.5 (reaction with 2-aceto-2-hydroxybutyrate); Spinacia oleracea [Dumas 1989]
- 8.2; Spinacia oleracea [Dumas 1992]
- 8.2 (isomeroreductase activity of the chimeric enzyme composed of Arabidopsis thaliana acetohydroxy acid synthase genetically fused in frame with the nucleotide sequence coding for the Spinacia oleracea acetohydroxy acid isomeroreductase and expressed in Escherichia coli); Spinacia oleracea [Dumas 1997]
- 8.6 (with 2-hydroxy-2-ethyl-3-oxobutanoate as substrate, Tris-HCl buffer, alpha-aceto-alpha-hydroxybutyrate as substrate, Tris buffer); Vigna radiata var. radiata [Satyanarayana 1965]
- 9.4 (reaction with 2,3-dihydroxyisovalerate); Salmonella enterica subsp. enterica serovar Typhimurium [Arfin 1969]

pH range:
- 6.5-8.5 (pH 6.5: about 35% of maximal activity, pH 8.5: about 90% of maximal activity, reaction with 2-acetolactate, isoenzyme 1); Spinacia oleracea [Dumas 1989]
- 6.6-8.8 (pH 6.6: about 65% of maximal activity, pH 8.8: about 90% of maximal activity, reaction with 2-acetolactate, Tris buffer); Neurospora crassa [Kiritani 1966]
- 6.8-8 (pH 6.8: about 40% of maximal activity); Salmonella enterica subsp. enterica serovar Typhimurium [Arfin 1969]
- 7-10 (pH 7.0: 87% of maximal activity, pH 10.0: 61% of maximal activity); Corynebacterium glutamicum [Lee 2019]
- 7-8.5 (pH 7.0: about 25% of maximal activity, pH 8.0-8.5: optimum, isoenzyme 1); Spinacia oleracea [Dumas 1989]
- 7-8.5 (pH 7.0: about 60% of maximal activity, pH 8.5: about 65% of maximal activity); Neurospora crassa [Kiritani 1966]
- 7-9 (pH 7.0: about 40% of maximal activity, pH 9.0: about 90% of maximal activity, with 2-hydroxy-2-ethyl-3-oxobutanoate as substrate, Tris-HCl buffer); Vigna radiata var. radiata [Satyanarayana 1965]

Temperature optimum:
- 30 °C (assay at); Oryza sativa [Lee 2005, Wang 2007, Liu 2009, Leung 2009]
- 40-80 °C (activity increases from 40 to 80°C); Saccharolobus solfataricus [Chen 2019]
- 45 °C; Corynebacterium glutamicum [Leyval 2003]
- 60 °C (the secondary structure of the enzyme remains intact in the presence of 2 mM Mg2+ at 60°C); Sulfolobus acidocaldarius [Chen 2018]
- 65 °C; Meiothermus ruber [Reisse 2015]
- 65-95 °C (the enzyme retains most of its native folding, when the temperature is increased to 65°C. At 95°C, the enzyme is completely unfolded); Sulfolobus acidocaldarius [Chen 2018]

Temperature range:
- 3-8 °C (the enzyme exhibits pH-tolerance over a broader range (pH 3.0-8.0), which is preferred in industrial application); Sulfolobus acidocaldarius [Chen 2018]
- 95 °C (half-maximal residual activity at 95°C); Ignisphaera aggregans [Cahn 2015]

pI:
- 4.6-4.7 (chromatofocusing); Hordeum vulgare [Durner 1993]

pH stability:
- 10 (rapid loss of activity above pH 10 with 2-acetolactate as substrate); Escherichia coli [Mrachko 1992]
- 3-8 (stable, based on CD analysis); Saccharolobus solfataricus [Chen 2019]
- 6.2 (40°C, 5 min, 90% loss of activity); Neurospora crassa [Kiritani 1966]
- 6.5 (40°C, 5 min, 55% loss of activity); Neurospora crassa [Kiritani 1966]
- 7 (40°C, 5 min, 35% loss of activity); Neurospora crassa [Kiritani 1966]
- 7.5 (40°C, 5 min, 30% loss of activity); Neurospora crassa [Kiritani 1966]
- 8 (40°C, 5 min, 85% loss of activity); Neurospora crassa [Kiritani 1966]
- 8.5 (40°C, 5 min, 90% loss of activity); Neurospora crassa [Kiritani 1966]

Thermal stability:
- deletion mutant DELTA423-4301/F431S shows significantly lower temperature stability than wild type enzyme; Spinacia oleracea [Wessel 1998]
- 25-85 °C (stable, based on CD analysis); Saccharolobus solfataricus [Chen 2019]
- 40 °C (5 min, about 90% loss of activity at pH 6.2, about 55% loss of activity at pH 6.5, 35% loss of activity oH 7.0, 30% loss of activity at pH 7.5, about 85% loss of activity at pH 8.0, about 90% loss of activity at pH 8.5); Neurospora crassa [Kiritani 1966]
- 50 °C (at 50°C, the enzyme shows an half-life of 71 h); Meiothermus ruber [Reisse 2015]
- 86 °C (Tm-value); Sulfolobus acidocaldarius [Chen 2018]
- 95 °C (at 95°C, the enzyme is completely unfolded, and it does not refold even when it is slowly cooled to 25°C. Presumably the unfolding process is irreversible, especially after dissociation of the intertwined knot domains); Sulfolobus acidocaldarius [Chen 2018]
- 95 °C (the enzyme is highly thermostable with half-maximal residual activity at 95°C); Ignisphaera aggregans [Cahn 2015]

Stability:
- high activity loss during DEAE-cellulose chromatography, stable towards acetone fractionation and dialysis, unstable towards freezing and thawing; Vigna radiata var. radiata [Satyanarayana 1965]
- unstable in absence of NADPH and Mg2+, very unstable in Tris buffer, 2-mercaptoethanol stabilizes; Neurospora crassa [Kiritani 1966]

Storage:
- -10°, in presence of NADPH, 5 d, 70-80% loss of activity; Neurospora crassa [Kiritani 1966]
- -80°, 20 mM MOPS, 10% glycerol, several months, mutant enzyme DELTA423-431/F431S, no loss of activity; Spinacia oleracea [Wessel 1998]
- -80°, chimeric enzyme composed of Arabidopsis thaliana acetohydroxy acid synthase genetically fused in frame with the nucleotide sequence coding for the Spinacia oleracea acetohydroxy acid isomeroreductase and expressed in E. coli, several months, no loss of activity; Spinacia oleracea [Dumas 1997]

Crystal structure:
- ammonium sulfate precipitation; Salmonella enterica subsp. enterica serovar Typhimurium [Arfin 1969]
- ammonium sulfate precipitation, crystal structure of the enzyme complexed with NADPH, two magnesium ions and N-hydroxy-N-isopropyloxamate, a herbicidal transition state analog determined at 1.65 A resolution, recombinant enzyme overexpressed in Escherichia coli; Spinacia oleracea [Biou 1997]
- crystal structure at a 1.75 A resolution; Sulfolobus acidocaldarius [Chen 2018]
- crystal structures of the enzyme in complex with two transition state analogues, cyclopropane-1,1-dicarboxylate and N-isopropyloxalyl hydroxamate. Hanging-drop vapor-diffusion method; Staphylococcus aureus [Patel 2017]
- crystallized with 2-aceto-2-hydroxybutanoate, Mn2+ and NADPH; Spinacia oleracea [Thomazeau 2000]
- enzyme KARI in complex with Mg2+ or with Mg2+ and NADPH, hanging-drop method by vaporphase diffusion at 18°C, 0.003 ml of protein solution containing 6 mg/ml enzyme, 50 mM Hepes, pH 7.5, 5 mM NADPH, and 5 mM MgCl2, is mixed with 0.001 ml of reservoir solution containing 0.2 M magnesium chloride hexahydrate, 0.1 M Tris-HCl, pH 8.5, and 15% w/v PEG 4000, a few days to 3 months, X-ray diffraction structure determination and analysis at 1.55 A and 2.80 A resolution, respectively, molecular replacement; Oryza sativa [Leung 2009]
- hanging drop method; Mycobacterium tuberculosis [Lin 2021]
- hanging drop method, cocrystallization of 3-((methylsulfonyl)methyl)-2H-benzo[b][1,4]oxazin-2-one in complex with the enzyme; Staphylococcus aureus [Bayaraa 2020]
- hanging drop vapor diffusion method, using 0.1 M bis-Tris, pH 5.0, 20% (w/v) w/v polyethylene glycol 1500; uncultured archaeon [Cahn 2015]
- hanging drop vapor diffusion method, using 0.1 M bis-Tris, pH 6.0, 22% (w/v) polyethylene glycol monomethylether 5000; Ignisphaera aggregans [Cahn 2015]
- hanging drop vapor diffusion method, using 0.25 M NaCl, 28% (w/v) polyethylene glycol 3350 and 0.1 M bis-Tris, pH 5.5; Azotobacter vinelandii [Cahn 2015]
- hanging drop vapor diffusion method, using 1 M sodium potassium tartrate, 200 mM sodium chloride, 100 mM imidazole pH 8.0; Alicyclobacillus acidocaldarius subsp. acidocaldarius [Cahn 2015]
- hanging-drop vapor-diffusion method at 20°C, crystal structure in complex with NADP+ and two Mg2+ ions at 2.6 A resolution; Corynebacterium glutamicum [Lee 2019]
- hanging-drop vapor-diffusion method. Crystal structures of Staphylococcus aureus KARI in complex with two transition state analogues, cyclopropane-1,1-dicarboxylate and N-isopropyloxalyl hydroxamate; Staphylococcus aureus [Patel 2017]
- in complex with Mg2+ and NADPH at 2.3 A resolution. The binding of Mg2+ increases structural disorder while the binding of NADPH increases the structural rigidity of the enzyme. The binding of Mg2+ and NADPH opens the interface between the N- and C-domains, thereby allowing access for the substrates to bind; Escherichia coli [Wong 2012]
- in complex with NADPH and the transition state analogue N-isopropyloxamate and apo-form. The enzyme has a seven-residue specificity loop; Ignisphaera aggregans [Cahn 2015]
- micro-batch and hanging-drop vapor-diffusion methods. The crystal structure is determined at 1.69 A resolution. The crystal structure of SpIlvC contains an asymmetric dimer in which one subunit is in apo-form and the other in NADP(H) and Mg2+-bound form; Streptococcus pneumoniae [Kim 2019]
- native enzyme with two magnesium ions bound in the active site, hanging drop vapor diffusion method, using 250 mM MgCl2, 20% (w/v) PEG 3350, 100 mM Tris/HCl, pH 8.0; Mycobacterium tuberculosis [Lv 2016]
- purified recombinant His-tagged enzyme, 9 mg/ml protein in 20 mM sodium HEPES, pH 7.5, and NADPH in a ratio of 10 mol NADPH per mol of enzyme, hanging drop vapour diffusion method, equal volumes of 0.003 ml of protein and reservoir solution, the latter containing 1.6 M ammonium sulfate, and 0.1 M sodium bicine, pH 9.0, 17°C, 6 months, X-ray diffraction structure determination and analysis at 2.6 A resolution; Escherichia coli [Tyagi 2005b]
- The dodecamer architecture of 23 point group symmetry is assembly of six dimeric units and dimerization is essential for the formation of the active site; Pseudomonas aeruginosa [Ahn 2003]
- the enzyme is remarkably easy to crystallize; Escherichia coli [McCourt 2004]
- X-ray, structure analysis; Pseudomonas aeruginosa [Eom 2002]

Cloning:
- expressd in Escherichia coli and Saccharomyces cerevisiae; Saccharomyces cerevisiae [Omura 2008]
- expressed in Escherichia coli BL21 cells; Staphylococcus aureus [Patel 2017]
- expressed in Escherichia coli BL21(DE3) cells; Mycobacterium tuberculosis [Lv 2016]
- expressed in Escherichia coli Rosetta (DE3) cells; Meiothermus ruber [Reisse 2015]
- expression as His6-tagged enzyme; Escherichia coli [Tyagi 2005b]
- expression in Escherichia coli; Spinacia oleracea, Pseudomonas aeruginosa, Mycobacterium tuberculosis [Dumas 1992, Eom 2002, Krishna 2019]
- expression in Escherichia coli BL21; Campylobacter jejuni, Mycobacterium tuberculosis [Wun 2020]
- expression in Escherichia coli BL21 (DE3); Corynebacterium glutamicum [Lee 2019]
- expression in Escherichia coli BL21 cells; Staphylococcus aureus [Patel 2017]
- expression in Escherichia coli BL21(DE3); Streptococcus pneumoniae [Kim 2019]
- expression of His-tagged enzyme in Escherichia coli strain BL21(DE3); Oryza sativa [Lee 2005]
- gene ilvC expression in Escherichia coli using an Escherichia coli-Corynebacterium glutamicum shuttle vector pECKA; Corynebacterium glutamicum [Elisakova 2005]
- gene Pi-kari1, quantitative expression analysis; Phytophthora infestans [Grenville-Briggs 2005]
- mutant enzyme DELTA423-431/F431S, expression in Escherichia coli; Spinacia oleracea [Wessel 1998]
- overexpression in Escherichia coli BL21 (DE3); Sulfolobus acidocaldarius [Chen 2018]
- overexpression in Escherichia coli strain BL21(DE3); Oryza sativa [Liu 2009, Leung 2009]
- the nucleotide sequence coding for the Arabidopsis thaliana acetohydroxy acid synthase is genetically fused in frame with the nucleotide sequence coding for the Spinacia oleracea acetohydroxy acid isomeroreductase and expressed in Escherichia coli; Spinacia oleracea [Dumas 1997]

Purification:
- mutant enzyme DELTA423-431/F431S; Spinacia oleracea [Wessel 1998]
- Ni-NTA column chromatography; Meiothermus ruber [Reisse 2015]
- Ni-NTA-agarose resin column chromatography and Superdex 200 gel filtration; Mycobacterium tuberculosis [Lv 2016]
- of wild-type and mutants; Escherichia coli [Tyagi 2005a]
- partial; Vigna radiata var. radiata, Corynebacterium glutamicum [Satyanarayana 1965, Leyval 2003]
- recombinant enzyme from Escherichia coli; Spinacia oleracea [Dumas 1992, Dumas 1994, Biou 1997, Wessel 1998]
- recombinant His-tagged enzyme from Escherichia coli strain BL21(DE3) by affinity chromatography; Oryza sativa [Lee 2005]
- recombinant His6-tagged enzyme; Escherichia coli [Tyagi 2005b]
- wild-type and mutant enzyme; Escherichia coli [Rane 1997]

Renaturation:
- at 95°C, the enzyme is completely unfolded, and it does not refold even when it is slowly cooled to 25°C. Presumably the unfolding process is irreversible, especially after dissociation of the intertwined knot domains; Sulfolobus acidocaldarius [Chen 2018]

Application:
- biofuel production (engineering of Klebsiella pneumoniae to produce 2-butanol from crude glycerol as a sole carbon source by expressing acetolactate synthase (ilvIH), keto-acid reducto-isomerase (ilvC) and dihydroxyacid dehydratase (ilvD) from Klebsiella pneumoniae, and aalpha-ketoisovalerate decarboxylase (kivd) and alcohol dehydrogenase (adhA) from Lactococcus lactis. The engineered strain produces 2-butanol (160 mg/l) from crude glycerol. Elimination of the 2,3-butanediol pathway from the recombinant strain by inactivating alpha-acetolactate decarboxylase (adc) improves the yield of 2-butanol 320 mg/l); Klebsiella pneumoniae subsp. pneumoniae [Oh 2014]
- drug development (the enzyme is a promising target for the design of herbicides); Spinacia oleracea, Oryza sativa [Wang 2009a, Liu 2009]
- drug development (the enzyme is a target for herbicide drug development, computer-aided drug design); Spinacia oleracea [Wang 2008]
- industry (Sac-KARI is one of the rare enzymes that displays high activity at elevated temperatures, a broad range of pH tolerance and is able to utilize both NADH and NADPH as cofactors. These properties make it a potential candidate for use in metabolic engineering or industrial applications under anaerobic or harsh conditions); Sulfolobus acidocaldarius [Chen 2018]

Names used:
- acetohydroxy acid isomeroreductase; Corynebacterium glutamicum, Escherichia coli, Spinacia oleracea, Oryza sativa [Elisakova 2005, Wang 2008, Wang 2009a]
- acetohydroxyacid isomeroreductase; Ignisphaera aggregans, Azotobacter vinelandii, Alicyclobacillus acidocaldarius subsp. acidocaldarius, uncultured archaeon [Cahn 2015]
- AHAIR; Corynebacterium glutamicum, Ignisphaera aggregans, Azotobacter vinelandii, Alicyclobacillus acidocaldarius subsp. acidocaldarius, uncultured archaeon [Elisakova 2005, Cahn 2015]
- AHIR; Pseudomonas aeruginosa, Escherichia coli, Spinacia oleracea, Oryza sativa, Ignisphaera aggregans, Azotobacter vinelandii, Alicyclobacillus acidocaldarius subsp. acidocaldarius, uncultured archaeon [Eom 2002, Wang 2008, Wang 2009a, Cahn 2015]
- class II ketol-acid reductoisomerase; Escherichia coli [Tyagi 2005b]
- Icl1p; Candida albicans [Fitzgerald-Hughes 2007]
- Ilv5p; Saccharomyces cerevisiae [Omura 2008]
- ilvC; Ignisphaera aggregans, Klebsiella pneumoniae subsp. pneumoniae, Escherichia coli, Streptomyces griseus, Streptomyces pristinaespiralis, Streptomyces ambofaciens, Streptomyces avermitilis, Alicyclobacillus acidocaldarius subsp. acidocaldarius, Methanococcus aeolicus, Streptococcus pneumoniae [Cahn 2015, Oh 2014, Verdel-Aranda 2015, Brinkmann-Chen 2013, Kim 2019]
- IlvC-PanE; Corynebacterium glutamicum [Verdel-Aranda 2015]
- IlvC1; Streptomyces coelicolor, Streptomyces lividans [Verdel-Aranda 2015]
- IlvC2; Streptomyces viridifaciens, Streptomyces coelicolor, Streptomyces lividans [Verdel-Aranda 2015]
- KARI; Escherichia coli, Pisum sativum, Medicago sativa, Brassica rapa subsp. oleifera, Echinochloa crus-galli, Amaranthus retroflexus, Digitaria adscendens, Oryza sativa, Spinacia oleracea, Ignisphaera aggregans, Azotobacter vinelandii, Alicyclobacillus acidocaldarius subsp. acidocaldarius, uncultured archaeon, Meiothermus ruber, Mycobacterium tuberculosis, Campylobacter jejuni, Staphylococcus aureus, Corynebacterium glutamicum, Saccharolobus solfataricus, Sulfolobus acidocaldarius [McCourt 2004, Zabalza 2005, Wang 2005, Lee 2005, Tyagi 2005b, Liu 2007, Wang 2007, Wang 2008, Wang 2009a, Liu 2009, Leung 2009, Wong 2012, Cahn 2015, Reisse 2015, Tadrowski 2016, Lv 2016, Wun 2020, Yu 2020, Patel 2017, Bayaraa 2020, Lin 2021, Krishna 2020, Lee 2019, Chen 2019, Krishna 2019]
- KARI; further papers [Chen 2018]
- ketol-acid reductoisomerase; Candida albicans, Saccharomyces cerevisiae, Spinacia oleracea, Oryza sativa [Fitzgerald-Hughes 2007, Omura 2008, Liu 2007, Wang 2007]

References:
[Arfin 1969] Arfin, S.M.; Umbarger, H.E. Purification and properties of the acetohydroxy acid isomeroreductase of Salmonella typhimurium (1969), J. Biol. Chem., 244, 1118-1127.
[Satyanarayana 1965] Satyanarayana, T.; Radhakrishnan, A.N. Biosynthesis of valine and isoleucine in plants. 3. Reductoisomerase of Phaseolus radiatus (1965), Biochim. Biophys. Acta, 110, 380-388.
[Kiritani 1966] Kiritani, K.; Narise, S.; Wagner, R.P. The reductoisomerase of Neurospora crassa (1966), J. Biol. Chem., 241, 2047-2051.
[Hofler 1975] Hofler, J.G.; Decedue, C.J.; Luginbuhl, G.H.; Reynolds, J.A.; Burns, R.O. The subunit structure of alpha-acetohydroxyacid isomeroreductase from Salmonella typhimurium (1975), J. Biol. Chem., 250, 877-882.
[Dumas 1989] Dumas, R.; Joyard, J.; Douce, R. Purification and characterization of acetohydroxyacid reductoisomerase from spinach chloroplasts (1989), Biochem. J., 262, 971-976.
[Aulabaugh 1990] Aulabaugh, A.; Schloss, J.V. Oxalyl hydroxamates as reaction-intermediate analogues for ketol-acid reductoisomerase (1990), Biochemistry, 29, 2824-2830.
[Mrachko 1992] Mrachko, G.T.; Chunduru, S.K.; Calvo, K.C. The pH dependence of the kinetic parameters of ketol acid reductoisomerase indicates a proton shuttle mechanism for alkyl migration (1992), Arch. Biochem. Biophys., 294, 446-453.
[Dumas 1992] Dumas, R.; Job, D.; Ortholand, J.Y.; Emeric, G.; Greiner, A.; Douce, R. Isolation and kinetic properties of acetohydroxy acid isomeroreductase from spinach (Spinacia oleracea) chloroplasts overexpressed in Escherichia coli (1992), Biochem. J., 288, 865-874.
[Durner 1993] Durner, J.; Knoerzer, O.C.; Boeger, P. Ketol-acid reductoisomerase from barley (Hordeum vulgare). Purification, properties, and specific inhibition (1993), Plant Physiol., 103, 903-910.
[Dumas 1994] Dumas, R.; Cornillon-Bertrand, C.; Guigue-Talet, P.; Genix, P.; Douce, R.; Job, D. Interactions of plant acetohydroxy acid isomeroreductase with reaction intermediate analogues: correlation of the slow, competitive, inhibition kinetics of enzyme activity and herbicidal effects (1994), Biochem. J., 301, 813-820.
[Biou 1997] Biou, V.; Dumas, R.; Cohen-Addad, C.; Douce, R.; Job, D.; Pebay-Peyroula, E. The crystal structure of plant acetohydroxy acid isomeroreductase complexed with NADPH, two magnesium ions and a herbicidal transition state analog determined at 1.65 A resolution (1997), EMBO J., 16, 3405-3415.
[Rane 1997] Rane, M.J.; Calvo, K.C. Reversal of the nucleotide specificity of ketol acid reductoisomerase by site-directed mutagenesis identifies the NADPH binding site (1997), Arch. Biochem. Biophys., 338, 83-89.
[Dumas 1997] Dumas, R.; Biou, V.; Douce, R. Purification and characterization of a fusion protein of plant acetohydroxy acid synthase and acetohydroxy acid isomeroreductase (1997), FEBS Lett., 408, 156-160.
[Wessel 1998] Wessel, P.M.; Biou, V.; Douce, R.; Dumas, R. A loop deletion in the plant acetohydroxy acid isomeroreductase homodimer generates an active monomer with reduced stability and altered magnesium affinity (1998), Biochemistry, 37, 12753-12760.
[Thomazeau 2000] Thomazeau, K.; Dumas, R.; Halgand, F.; Forest, E.; Douce, R.; Biou, V. Structure of spinach acetohydroxyacid isomeroreductase complexed with its reaction product dihydroxymethylvalerate, manganese and (phospho)-ADP-ribose (2000), Acta Crystallogr. Sect. D, 56, 389-397.
[Eom 2002] Eom, S.J.; Ahn, H.J.; Yoon, H.J.; Lee, B.I.; Bae, S.H.; Baek, S.H.; Suh, S.W. Crystallization and preliminary X-ray crystallographic analysis of acetohydroxy acid isomeroreductase from Pseudomonas aeruginosa (2002), Acta Crystallogr. Sect. D, 58, 2145-2146.
[McCourt 2004] McCourt, J.A.; Tyagi, R.; Guddat, L.W.; Biou, V.; Duggleby, R.G. Facile crystallization of Escherichia coli ketol-acid reductoisomerase (2004), Acta Crystallogr. Sect. D, 60, 1432-1434.
[Tyagi 2005a] Tyagi, R.; Lee, Y.T.; Guddat, L.W.; Duggleby, R.G. Probing the mechanism of the bifunctional enzyme ketol-acid reductoisomerase by site-directed mutagenesis of the active site (2005), FEBS J., 272, 593-602.
[Leyval 2003] Leyval, D.; Uy, D.; Delaunay, S.; Goergen, J.L.; Engasser, J.M. Characterisation of the enzyme activities involved in the valine biosynthetic pathway in a valine-producing strain of Corynebacterium glutamicum (2003), J. Biotechnol., 104, 241-252.
[Ahn 2003] Ahn, H.J.; Eom, S.J.; Yoon, H.J.; Lee, B.I.; Cho, H.; Suh, S.W. Crystal structure of class I acetohydroxy acid isomeroreductase from Pseudomonas aeruginosa (2003), J. Mol. Biol., 328, 505-515.
[Elisakova 2005] Elisakova, V.; Patek, M.; Holatko, J.; Nesvera, J.; Leyval, D.; Goergen, J.L.; Delaunay, S. Feedback-resistant acetohydroxy acid synthase increases valine production in Corynebacterium glutamicum (2005), Appl. Environ. Microbiol., 71, 207-213.
[Grenville-Briggs 2005] Grenville-Briggs, L.J.; Avrova, A.O.; Bruce, C.R.; Williams, A.; Whisson, S.C.; Birch, P.R.; van West, P. Elevated amino acid biosynthesis in Phytophthora infestans during appressorium formation and potato infection (2005), Fungal Genet. Biol., 42, 244-256.
[Zabalza 2005] Zabalza, A.; Gonzalez, E.M.; Arrese-Igor, C.; Royuela, M. Fermentative metabolism is induced by inhibiting different enzymes of the branched-chain amino acid biosynthesis pathway in pea plants (2005), J. Agric. Food Chem., 53, 7486-7493.
[Wang 2005] Wang, B.L.; Duggleby, R.G.; Li, Z.M.; Wang, J.G.; Li, Y.H.; Wang, S.H.; Song, H.B. Synthesis, crystal structure and herbicidal activity of mimics of intermediates of the KARI reaction (2005), Pest Manag. Sci., 61, 407-412.
[Lee 2005] Lee, Y.; Ta, H.T.; Duggleby, R.G. Cyclopropane-1,1-dicarboxylate is a slow-, tight-binding inhibitor of rice ketol-acid reductoisomerase (2005), Plant Sci., 168, 1035-1040.
[Tyagi 2005b] Tyagi, R.; Duquerroy, S.; Navaza, J.; Guddat, L.W.; Duggleby, R.G. The crystal structure of a bacterial class II ketol-acid reductoisomerase: domain conservation and evolution (2005), Protein Sci., 14, 3089-3100.
[Fitzgerald-Hughes 2007] Fitzgerald-Hughes, D.H.; Coleman, D.C.; OConnell, B.C. Differentially expressed proteins in derivatives of Candida albicans displaying a stable histatin 3-resistant phenotype (2007), Antimicrob. Agents Chemother., 51, 2793-2800.
[Omura 2008] Omura, F. Targeting of mitochondrial Saccharomyces cerevisiae Ilv5p to the cytosol and its effect on vicinal diketone formation in brewing (2008), Appl. Microbiol. Biotechnol., 78, 503-513.
[Liu 2007] Liu, X.H.; Chen, P.Q.; Wang, B.L.; Li, Y.H.; Wang, S.H.; Li, Z.M. Synthesis, bioactivity, theoretical and molecular docking study of 1-cyano-N-substituted-cyclopropanecarboxamide as ketol-acid reductoisomerase inhibitor (2007), Bioorg. Med. Chem. Lett., 17, 3784-3788.
[Wang 2007] Wang, B.; Li, Z.; Li, Y.; Wang, S. Syntheses and biological activities of ethyl N-hydroxy-N-(substituted)phenyloxamates as KARI inhibitors (2007), Chem. Res. Chin. Univ., 23, 280-283.
[Wang 2008] Wang, B.; Li, Y.; Wang, J.; Ma, Y.; Li, Z. Molecular design, synthesis and biological activities of amidines as new ketol-acid reductoisomerase inhibitors (2008), Chin. Chem. Lett., 19, 651-654.
[Wang 2009a] Wang, B.; Ma, Y.; Li, Y.; Wang, S.; Li, Z. The design, synthesis of amide KARI inhibitors and their biological activities (2009), Front. Chem. Chin., 4, 186-190.
[Liu 2009] Liu, X.H.; Zhang, C.Y.; Guo, W.C.; Li, Y.H.; Chen, P.Q.; Wang, T.; Dong, W.L.; Wang, B.L.; Sun, H.W.; Li, Z.M. Synthesis, bioactivity and SAR study of N-(5-substituted-1,3,4-thiadiazol-2-yl)-N-cyclopropylformyl-thioureas as ketol-acid reductoisomerase inhibitors (2009), J. Enzyme Inhib. Med. Chem., 24, 545-552.
[Leung 2009] Leung, E.W.; Guddat, L.W. Conformational changes in a plant ketol-acid reductoisomerase upon Mg2+ and NADPH binding as revealed by two crystal structures (2009), J. Mol. Biol., 389, 167-182.
[Wong 2012] Wong, S.H.; Lonhienne, T.G.; Winzor, D.J.; Schenk, G.; Guddat, L.W. Bacterial and plant ketol-acid reductoisomerases have different mechanisms of induced fit during the catalytic cycle (2012), J. Mol. Biol., 424, 168-179.
[Cahn 2015] Cahn, J.K.; Brinkmann-Chen, S.; Spatzal, T.; Wiig, J.A.; Buller, A.R.; Einsle, O.; Hu, Y.; Ribbe, M.W.; Arnold, F.H. Cofactor specificity motifs and the induced fit mechanism in Class I ketol-acid reductoisomerases (2015), Biochem. J., 468, 475-484.
[Oh 2014] Oh, B.R.; Heo, S.Y.; Lee, S.M.; Hong, W.K.; Park, J.M.; Jung, Y.R.; Kim, D.H.; Sohn, J.H.; Seo, J.W.; Kim, C.H. Production of 2-butanol from crude glycerol by a genetically-engineered Klebsiella pneumoniae strain (2014), Biotechnol. Lett., 36, 57-62.
[Reisse 2015] Reisse, S.; Garbe, D.; Brueck, T. Identification and optimization of a novel thermo- and solvent stable ketol-acid reductoisomerase for cell free isobutanol biosynthesis (2015), Biochimie, 108, 76-84.
[Tadrowski 2016] Tadrowski, S.; Pedroso, M.M.; Sieber, V.; Larrabee, J.A.; Guddat, L.W.; Schenk, G. Metal ions play an essential catalytic role in the mechanism of ketol-acid reductoisomerase (2016), Chemistry, 22, 7427-7436.
[Lv 2016] Lv, Y.; Kandale, A.; Wun, S.J.; McGeary, R.P.; Williams, S.J.; Kobe, B.; Sieber, V.; Schembri, M.A.; Schenk, G.; Guddat, L.W. Crystal structure of Mycobacterium tuberculosis ketol-acid reductoisomerase at 1.0 A resolution - a potential target for anti-tuberculosis drug discovery (2016), FEBS J., 283, 1184-1196.
[Verdel-Aranda 2015] Verdel-Aranda, K.; Lopez-Cortina, S.T.; Hodgson, D.A.; Barona-Gomez, F. Molecular annotation of ketol-acid reductoisomerases from Streptomyces reveals a novel amino acid biosynthesis interlock mediated by enzyme promiscuity (2015), Microb. Biotechnol., 8, 239-252.
[Brinkmann-Chen 2013] Brinkmann-Chen, S.; Flock, T.; Cahn, J.; Snow, C.; Brustad, E.; McIntosh, J.; Meinhold, P.; Zhang, L.; Arnold, F. General approach to reversing ketol-acid reductoisomerase cofactor dependence from NADPH to NADH (2013), Proc. Natl. Acad. Sci. USA, 110, 10946-10951.
[Wun 2020] Wun, S.J.; Johnson, L.A.; You, L.; McGeary, R.P.; Brueck, T.; Schenk, G.; Guddat, L.W. Inhibition studies of ketol-acid reductoisomerases from pathogenic microorganisms (2020), Arch. Biochem. Biophys., 692, 108516 .
[Yu 2020] Yu, M.J.; Wu, J.; Chen, S.L. Mechanism and inhibitor exploration with binuclear Mg ketol-acid reductoisomerase targeting the biosynthetic pathway of branched-chain amino acids (2020), ChemBioChem, 21, 381-391 .
[Patel 2017] Patel, K.M.; Teran, D.; Zheng, S.; Kandale, A.; Garcia, M.; Lv, Y.; Schembri, M.A.; McGeary, R.P.; Schenk, G.; Guddat, L.W. Crystal structures of Staphylococcus aureus ketol-acid reductoisomerase in complex with two transition state analogues that have biocidal activity (2017), Chemistry, 23, 18289-18295 .
[Bayaraa 2020] Bayaraa, T.; Kurz, J.L.; Patel, K.M.; Hussein, W.M.; Bilyj, J.K.; West, N.P.; Schenk, G.; McGeary, R.P.; Guddat, L.W. Discovery, synthesis and evaluation of a ketol-acid reductoisomerase inhibitor (2020), Chemistry, 26, 8958-8968 .
[Lin 2021] Lin, X.; Kurz, J.L.; Patel, K.M.; Wun, S.J.; Hussein, W.M.; Lonhienne, T.; West, N.P.; McGeary, R.P.; Schenk, G.; Guddat, L.W. Discovery of a pyrimidinedione derivative with potent inhibitory activity against Mycobacterium tuberculosis ketol-acid reductoisomerase (2021), Chemistry, 27, 3130-3141 .
[Kim 2019] Kim, G.; Shin, D.; Lee, S.; Yun, J.; Lee, S. Crystal structure of ILvC, a ketol-acid reductoisomerase, from Streptococcus pneumoniae (2019), Crystals, 9, 551 .
[Krishna 2020] Krishna, V.S.; Zheng, S.; Rekha, E.M.; Nallangi, R.; Sai Prasad, D.V.; George, S.E.; Guddat, L.W.; Sriram, D. Design and development of ((4-methoxyphenyl)carbamoyl) (5-(5-nitrothiophen-2-yl)-1,3,4-thiadiazol-2-yl)amide analogues as Mycobacterium tuberculosis ketol-acid reductoisomerase inhibitors (2020), Eur. J. Med. Chem., 193, 112178 .
[Lee 2019] Lee, D.; Hong, J.; Kim, K.J. Crystal structure and biochemical characterization of ketol-acid reductoisomerase from Corynebacterium glutamicum (2019), J. Agric. Food Chem., 67, 8527-8535 .
[Chen 2019] Chen, C.Y.; Chang, Y.C.; Lin, B.L.; Lin, K.F.; Huang, C.H.; Hsieh, D.L.; Ko, T.P.; Tsai, M.D. Use of cryo-EM To uncover structural bases of pH effect and cofactor bispecificity of ketol-acid reductoisomerase (2019), J. Am. Chem. Soc., 141, 6136-6140 .
[Krishna 2019] Krishna, V.S.; Zheng, S.; Rekha, E.M.; Guddat, L.W.; Sriram, D. Discovery and evaluation of novel Mycobacterium tuberculosis ketol-acid reductoisomerase inhibitors as therapeutic drug leads (2019), J. Comput. Aided Mol. Des., 33, 357-366 .
[Chen 2018] Chen, C.; Ko, T.; Lin, K.; Lin, B.; Huang, C.; Chiang, C.; Horng, J. NADH/NADPH bi-cofactor-utilizing and thermoactive ketol-acid reductoisomerase from Sulfolobus acidocaldarius (2018), Sci. Rep., 8, 7176 .